Organism: Caenorhabditis elegans

Ligands in cell-cell communication lists:
- egl-17: listed by Armingol 2022; Canonical RTK-Ras-ERK signaling; secreted; FGF8 to FGF-R; literature supported
- kal-1: listed by Armingol 2022; Cell migration; secreted; Anosmin to FGF-R; literature supported
- let-2 (Collagen alpha-2(IV) chain): listed by Armingol 2022; Cell adhesion; ecm-component; Collagen to FGF-R; putative based on literature
- let-756 (Protein let-756): listed by Armingol 2022; Canonical RTK-Ras-ERK signaling; secreted; FGF9 to FGF-R; literature supported
- unc-52 (Basement membrane proteoglycan): listed by Armingol 2022; Cell adhesion; ecm-component; Perlecan (secreted heparan sulfate proteoglycan) to FGF-R; putative based on literature

Receptor: egl-15
Protein name: Myoblast growth factor receptor egl-15